Caption: Schematics of the proposed glucose phosphates-mediated allosteric signaling pathway associated with astrocytic glycogenolysis. Glycogen degradation in astrocytes can be triggered by (i) adenylate kinase (AK)-mediated production of AMP after ATP hydrolysis by Na+/K+-activated adenosine triphosphatase (NKA) and/or (ii) monoamine-initiated G-protein coupled receptors (GPCRs)-mediated second-messenger signaling cascades, either the cAMP/protein kinase A (PKA) pathway or the phospholipase C (PLC)/Ca2+pathway (for a detailed description, see DiNuzzo et al.). Since glycogenolysis is faster than uptake and phosphorylation of glucose, the intracellular concentration of Glc-1-P increases. Glc-1-P enhances active K+ uptake by NKA. Glc-1-P is isomerized by phoshoglucomutase (PGM) to Glc-6-P and also converted to Glc-1,6-P2 by Glc-1,6-P2 synthase (not shown). Glc-6-P inhibits glucose phosphorylation by hexokinase (HK). Besides being a cofactor in the PGM-catalyzed reaction, Glc-1,6-P2 further inhibits HK and stimulates phosphofructokinase (PFK), thereby favoring glycolytic processing of glycogen-derived Glc-6-P and mitochondrial metabolism of downstream pyruvate (not shown) as well as oxidative phosphorylation. The decrease in substrate flow through HK entails a reduction of extracellular glucose uptake by astrocytes and glucose-sparing for neuronal utilization (dashed arrow). Overall, the effects of glycogenolysis are net changes in astrocytic uptake of potassium (increased) and glucose (decreased).
Paper: How glycogen sustains brain function: A plausible allosteric signaling pathway mediated by glucose phosphates. Mauro DiNuzzo. J Cereb Blood Flow Metab. 2019 Aug;39(8):1452-1459. PMC6681540, F1
Pathway figure: Schematics of the proposed glucose phosphates-mediated allosteric signaling pathway associated with astrocytic glycogenolysis
